Improving the synergistic combination of programmed death‐1/programmed death ligand‐1 blockade and radiotherapy by targeting the hypoxic tumour microenvironment
Improving the synergistic combination of programmed death‐1/programmed death ligand‐1 blockade and radiotherapy by targeting the hypoxic tumour microenvironment. Faiqa Mudassar, et al. J Med Imaging Radiat Oncol. 2022 Jun;66(4):560-574. PMC9322583, F1

Radiation can stimulate the immune response and induce immunogenic cell death in several ways. It activates the stimulator of interferon genes (STING) pathway that induce type‐1 interferon (IFN) response which aids in the recruitment and activation of dendritic cells (DCs). Radiation can induce various damageassociated molecular pattern (DAMP) molecules including calreticulin, high‐mobility group box 1 (HMGB1) and adenosine triphosphate (ATP). All these DAMPs promote activation of DCs and increase antigenpresentation to the naïve T cells, which then convert to effector T cells. Radiation also increases the expression of major histocompatibility complex class I (MHC‐I) that present antigens to T cells, and Fas death receptor that can induce apoptotic cell death of the tumour cells. Radiation increases the migration of tumour‐infiltrating T cells to the tumour region that is required for tumour recognition and anti‐tumour effect. The immunosuppressive effects of radiation are mediated by radiation‐induced increase in the recruitment of immunosuppressive cells such as regulatory T cells, myeloid‐derived suppressor cells and M2‐type macrophages, and increase in the generation of anti‐inflammatory cytokines including transforming growth factor‐beta (TGF‐β). The immunosuppressive cells and cytokines can impair anti‐tumour immune responses, thus sustaining immunosuppression in the tumour microenvironment. () Calreticulin, () HMGB1 and ATP, () MHC‐I, () Fas death receptor, () T cell, () dendritic cell (DC), () tumour cell, () T cell receptor. Figure created using Biorender.com. [Colour figure can be viewed at wileyonlinelibrary.com]

Possible Homo sapiens genes, matched automatically to the figure's text: STING1, IFNA1, FAS, FASN, HMGB1, ATP8A2, TGFB1, TGFB2, TGFB3
